Reactions and enzymes of one metabolic pathway
- 3-demethylubiquinol 3-O-methyltransferase (EC 2.1.1.64) [Homo sapiens COQ3; Mus musculus Coq3; Saccharomyces cerevisiae S288C COQ3; Escherichia coli K-12 ubiG; Arabidopsis thaliana COQ3]: S-adenosyl-L-methionine + 3-demethylubiquinol-10 = S-adenosyl-L-homocysteine + ubiquinol-10 + H+
   note: natural substrates
   ids: MetaCyc RXN-9237; BRENDA BS407325
- 2-polyprenyl-6-hydroxyphenol methylase (EC 2.1.1.222) [Escherichia coli K-12 ubiG]: S-adenosyl-L-methionine + 3-(all-trans-decaprenyl)-benzene-1,2-diol = S-adenosyl-L-homocysteine + 3-(all-trans-decaprenyl)-1-methoxybenzene-2-ol
   note: natural substrates
   ids: MetaCyc RXN-9233; BRENDA BS434206
- 2-methoxy-6-polyprenyl-1,4-benzoquinol methylase (EC 2.1.1.201) [Homo sapiens COQ5; Mus musculus Coq5; Saccharomyces cerevisiae S288C COQ5; Escherichia coli K-12 ubiE; Arabidopsis thaliana COQ5]: S-adenosyl-L-methionine + all trans-decaprenyl-2-methoxy-6-1,4-benzoquinol = H+ + 6-methoxy-3-methyl-2-all-trans-decaprenyl-1,4-benzoquinol + S-adenosyl-L-homocysteine
   note: natural substrates
   ids: MetaCyc RXN-9235
- 4-hydroxybenzoate polyprenyltransferase (EC 2.5.1.39) [Homo sapiens COQ2, UBIAD1; Mus musculus Coq2, Ubiad1; Saccharomyces cerevisiae S288C COQ2; Escherichia coli K-12 ubiA; Arabidopsis thaliana PPT1]: all-trans-decaprenyl diphosphate + 4-hydroxybenzoate = 4-hydroxy-3-decaprenylbenzoate + diphosphate
   note: natural substrates
   ids: MetaCyc RXN-9230
- 2-polyprenylphenol 6-hydroxylase (EC 1.14.13.240) [Escherichia coli K-12 ubiI]: 2-decaprenylphenol + dioxygen + NADPH + H+ = 3-(all-trans-decaprenyl)benzene-1,2-diol + H2O + NADP+
   note: natural substrates
   ids: MetaCyc RXN-9232
-  (EC 1.14.13.M56): 6-(all-trans-decaprenyl)-2-methoxy-phenol + dioxygen + NADPH + H+ = all trans-decaprenyl-2-methoxy-6-1,4-benzoquinol + H2O + NADP+
   note: natural substrates
   ids: MetaCyc RXN-9234
- 3-demethoxyubiquinol 3-hydroxylase (EC 1.14.99.60) [Saccharomyces cerevisiae S288C CAT5; Escherichia coli K-12 ubiF]: 6-methoxy-3-methyl-2-all-trans-decaprenyl-1,4-benzoquinol + dioxygen + reduced two electron carrier = 3-demethylubiquinol-10 + H2O + oxidized electron carrier
   note: natural substrates, generic
   ids: MetaCyc RXN-9236
- 4-hydroxy-3-polyprenylbenzoate decarboxylase (EC 4.1.1.98) [Escherichia coli K-12 ubiD]: H+ + 4-hydroxy-3-decaprenylbenzoate = 2-decaprenylphenol + CO2
   note: natural substrates
   ids: MetaCyc RXN-9231
Gene names in square brackets are Swiss-Prot proteins with that EC number.

Pathway: ubiquinol-10 biosynthesis (early decarboxylation) (MetaCyc pathway; reactions matched in BKMS-react)